# Macimorelin (USAN)
KEGG drug D10563

[Properties]
* Formula: C26H30N6O3
* Exact mass: 474.2379
* Mol weight: 474.55

[Efficacy]
* Diagnostic (adult growth hormone deficiency (AGHD)), Growth hormone secretagogue receptor (GHSR) /ghrelin receptor agonist

[Targets]
* GHSR

[Pathways of the targets]
* cAMP signaling pathway (hsa04024)
* Neuroactive ligand-receptor interaction (hsa04080)

[Classification]
* Anatomical Therapeutic Chemical (ATC) classification > V VARIOUS > V04 DIAGNOSTIC AGENTS > V04C OTHER DIAGNOSTIC AGENTS > V04CD Tests for pituitary function > V04CD06 Macimorelin
* Target-based classification of drugs > G Protein-coupled receptors > Rhodopsin family > Ghrelin > GHSR

[Comment]
* ATC code: V04CD06
* Chemical structure group: DG01879
* Product (DG01879): D10562<US>

[Cross-references]
* CAS: 381231-18-1
* PubChem: 254741525
